SOX13 (SRY-box transcription factor 13)
Homo sapiens, CollecTRI2

Regulator class: DNA-binding transcription factor
Content: signed links from curated resources and from text mining of abstracts (ExTRI2); counts in brackets are statements of an increase or a decrease

Activated targets (9):
- AURKB (aurora kinase B): ExTRI2; PMID 31353958, 31881968
- CCNB1 (cyclin B1): ExTRI2; PMID 31353958, 31881968
- FUS (FUS DNA/RNA binding protein): ExTRI2; PMID 30736838
- MET (MET proto-oncogene, receptor tyrosine kinase): ExTRI2 (2 up, 0 down); PMID 32111984
- PAX8 (paired box 8): ExTRI2 (3 up, 0 down); PMID 31881968, 31353958
- SNAI2 (snail family transcriptional repressor 2): ExTRI2 (2 up, 0 down); PMID 32111984
- SPON2 (spondin 2): ExTRI2; PMID 30736838
- TRIM11 (tripartite motif containing 11): ExTRI2; PMID 33613102, 35611828
- TWIST1 (twist family bHLH transcription factor 1): ExTRI2 (3 up, 0 down); PMID 32461589

Repressed targets (3):
- CCL5 (C-C motif chemokine ligand 5): ExTRI2; PMID 36247423
- CXCL10 (C-X-C motif chemokine ligand 10): ExTRI2; PMID 36247423
- MAPRE1 (microtubule associated protein RP/EB family member 1): ExTRI2; PMID 34709968

Targets with no sign in the literature, given a positive sign by the database's default rules (4):
- RORC (RAR related orphan receptor C): ExTRI2; PMID 23562159
- SLTM (SAFB like transcription modulator): ExTRI2; PMID 32111984
- ATP7B (ATPase copper transporting beta): ExTRI2; PMID 34959072
- BLK (BLK proto-oncogene, Src family tyrosine kinase): ExTRI2; PMID 23562159
